Organism: Arabidopsis thaliana
Source: AraCyc 15.0

Steps:
1. phosphoenolpyruvate + D-erythrose 4-phosphate + H2O => 3-deoxy-D-arabino-heptulosonate 7-phosphate + phosphate (EC 2.5.1.54)
   enzyme: 3-deoxy-7-phosphoheptulonate synthase, encoded by AT1G22410.1; evidence: computational
   enzyme: 3-deoxy-7-phosphoheptulonate synthase, encoded by DHS2 (AT4G33510.1); evidence: experimental, PMID 1681544
   enzyme: 3-deoxy-7-phosphoheptulonate synthase, encoded by DHS1 (AT4G39980.1); cofactors: Mn2+; activated by L-dithiothreitol; evidence: experimental, PMID 1681544, 12177500
2. 3-deoxy-D-arabino-heptulosonate 7-phosphate => phosphate + 3-dehydroquinate (EC 4.2.3.4)
   enzyme: 3-dehydroquinate synthase, encoded by AT5G66120.2; evidence: computational

Genes (4): AT1G22410, DHS2, DHS1, AT5G66120

The pathway described above is: 3-dehydroquinate biosynthesis I

Identifier: PWY-6164
Pathway class: 3-Dehydroquinate Biosynthesis
Linked pathways: 3-dehydroquinate -> chorismate biosynthesis from 3-dehydroquinate; D-erythrose 4-phosphate -> pentose phosphate pathway (non-oxidative branch)
Evidence: experimental
References: PMID 1681544

Summary:
chorismate is an intermediate in the synthesis of three amino acids: L-phenylalanine, L-tyrosine and L-tryptophan. In addition it is a precursor of folic acid, ubiquinone, menaquinone, and enterochelin [PMID 4200844]. chorismate is synthesized from 3-dehydroquinate, which can be synthesized in different pathways in different organisms.

In this pathway, which describes 3-dehydroquinate biosynthesis in bacteria, it is synthesized from the common central metabolism intermediate D-erythrose 4-phosphate in two steps. The pathway describes the first part of the shikimate pathway (see chorismate biosynthesis I), and is found in prokaryotes (mostly bacteria) and several eukaryotes, including ascomycete fungi, apicomplexans, plants and algae [PMID 16963634].

In Escherichia coli, the first reaction in the pathway is catalyzed by three separate enzymes, each of which is subject to feedback inhibition by one of the three amino acids that are synthesized from chorismate - L-phenylalanine, L-tyrosine and L-tryptophan. The enzyme subject to regulation by tryptophan (encoded by EG10080) cannot be inhibited more than 60 percent, ensuring that sufficient enzymatic activity is present to permit synthesis of the other four metabolites synthesized from chorismate even in the presence of all three amino acids.
